SahR regulon
Pseudomonas aeruginosa PAO1, RegPrecise 3

Biological process: Methionine metabolism
Effector: S-adenosylhomocysteine
Regulator family: ArsR
Regulator locus tag: PA0547
Regulog: SahR - Pseudomonadaceae
Regulator type: Transcription factor
Regulation mode: repressor
Size: 2 genes in 1 operons
Method: comparative genomics reconstruction; positions are relative to the first gene's start codon

Regulated operons:
- sahR-metK. Site: ATATCAAAAATTTTTGATAC at -62 (score 6.9). Genes: sahR (PA0547): Transcriptional regulator of methionine metabolism, ArsR family; metK (PA0546): S-adenosylmethionine synthetase (EC 2.5.1.6).
